Reaction: sucrose (MNXM1104180) + H2O (WATER) = alpha-D-glucose (MNXM1105027) + beta-D-fructose (MNXM1364098)
Mass and charge balanced.
Compounds:
- sucrose (MNXM1104180; chebi:17992), C12H22O11, charge 0, SMILES OC[C@H]1O[C@@](CO)(O[C@H]2O[C@H](CO)[C@@H](O)[C@H](O)[C@H]2O)[C@@H](O)[C@@H]1O
- H2O (WATER; mnx:WATER), H2O, charge 0, SMILES [H]O[H]
- alpha-D-glucose (MNXM1105027; chebi:17925), C6H12O6, charge 0, SMILES OC[C@H]1O[C@H](O)[C@H](O)[C@@H](O)[C@@H]1O
- beta-D-fructose (MNXM1364098; chebi:28645), C6H12O6, charge 0, SMILES OC[C@H]1O[C@](O)(CO)[C@@H](O)[C@@H]1O

The same reaction in each source database:
- KEGG: Sucrose + H2O <=> beta-D-Fructose + alpha-D-Glucose
- Rhea: sucrose + H2O = beta-D-fructose + alpha-D-glucose
- SABIO-RK: H2O + Sucrose = alpha-D-Glucose + beta-D-Fructose
- ModelSEED: H2O + Sucrose = alpha-D-Glucose + beta-D-Fructose

Names: sucrose alpha-glucohydrolase; R00802; intestinal sucrase; sucrase; sucrase(invertase); sucrase-isomaltase; sucrose alpha-glucosidase; sucrose-alpha-D-glucohydrolase; sucrose.alpha.-glucohydrolase; RXN-1461.d; RXN-1461.e; RXN-1461.m; RXN-1461.n; RXN-1461.w; levansucrase; alpha-glucosidase; beta-fructofuranosidase
EC numbers: 2.4.1.10 (levansucrase); 3.2.1.20 (alpha-glucosidase); 3.2.1.26 (beta-fructofuranosidase); 3.2.1.48 (sucrose alpha-glucosidase)
Source identifiers: KEGG R00802, KEGG R06088, Rhea 33795, SABIO-RK 1147, ModelSEED rxn15069, ModelSEED rxn28252, ModelSEED rxn28253, ModelSEED rxn28254, ModelSEED rxn28255, ModelSEED rxn28256
MetaNetX MNXR146364
